RHEA:28010: propanoyl-CoA:succinate CoA transferase

Enzyme classification: EC 2.8.3.27, propanoyl-CoA:succinate CoA transferase
Equation: propanoyl-CoA + succinate = propanoate + succinyl-CoA
Participants:
- propanoyl-CoA [propionyl-CoA(4−)]: CHEBI:57392; formula C24H36N7O17P3S, charge -4; SMILES CCC(=O)SCCNC(=O)CCNC(=O)[C@H](O)C(C)(C)COP(=O)([O-])OP(=O)([O-])OC[C@H]1O[C@@H](n2cnc3c(N)ncnc32)[C@H](O)[C@@H]1OP(=O)([O-])[O-]
- succinate [succinate(2−)]: CHEBI:30031; formula C4H4O4, charge -2; SMILES O=C([O-])CCC(=O)[O-]
- propanoate [propionate]: CHEBI:17272; formula C3H5O2, charge -1; SMILES CCC(=O)[O-]
- succinyl-CoA [succinyl-CoA(5−)]: CHEBI:57292; formula C25H35N7O19P3S, charge -5; SMILES CC(C)(COP(=O)([O-])OP(=O)([O-])OC[C@H]1O[C@@H](n2cnc3c(N)ncnc32)[C@H](O)[C@@H]1OP(=O)([O-])[O-])[C@@H](O)C(=O)NCCC(=O)NCCSC(=O)CCC(=O)[O-]
Reaction SMILES (left to right): CCC(=O)SCCNC(=O)CCNC(=O)[C@H](O)C(C)(C)COP(=O)([O-])OP(=O)([O-])OC[C@H]1O[C@@H](N2C=NC3=C2N=CN=C3N)[C@H](O)[C@@H]1OP(=O)([O-])[O-].O=C([O-])CCC(=O)[O-]>>CCC(=O)[O-].CC(C)(COP(=O)([O-])OP(=O)([O-])OC[C@H]1O[C@@H](N2C=NC3=C2N=CN=C3N)[C@H](O)[C@@H]1OP(=O)([O-])[O-])[C@@H](O)C(=O)NCCC(=O)NCCSC(=O)CCC(=O)[O-]
Status: approved, chemically balanced.
Gene Ontology function: GO:0043821 propionyl-CoA:succinate CoA-transferase activity
Cross-references: KEGG R11773; EcoCyc RXN0-268; MetaCyc RXN0-268

Enzymes curated in Swiss-Prot (2 proteins, 2 organisms):
- Escherichia coli (strain K12): scpC, Propanoyl-CoA:succinate CoA transferase (P52043; experimental; PMID:10769117)
- Fasciola hepatica (Liver fluke): Succinyl-CoA:acetate/propanoyl-CoA:succinate CoA transferase (C6EUD4; physiological direction left-to-right; experimental; PMID:19103231)

Literature: PMID:19103231, PMID:10769117
